Compound: 5'-Methoxyhydnocarpin-D
KEGG compound C11162

Properties:
Formula: C26H22O10
Exact mass: 494.1213
Mol weight: 494.45

Cross-references:
PubChem: 13344
ChEBI: 69451
J-GLOBAL: J1.373.507G
